Pathway: riboflavin biosynthesis
Organism: Tolumonas auensis (strain DSM 9187 / NBRC 110442 / TA 4)

Class: Cofactor biosynthesis

Sub-pathway: 2-hydroxy-3-oxobutyl phosphate from D-ribulose 5-phosphate
Step 1 of 1: 3,4-dihydroxy-2-butanone 4-phosphate synthase, gene ribB (Tola_1102), UniProt C4LDD2, EC 4.1.99.12
  D-ribulose 5-phosphate = (2S)-2-hydroxy-3-oxobutyl phosphate + formate + H(+) [RHEA:18457]
  Cofactors: Mg(2+), Mn(2+)
  Function: Catalyzes the conversion of D-ribulose 5-phosphate to formate and 3,4-dihydroxy-2-butanone 4-phosphate.
  Evidence for the pathway: by sequence model

Sub-pathway: 5-amino-6-(D-ribitylamino)uracil from GTP
Step 1 of 4: GTP cyclohydrolase-2, gene ribA (Tola_1268), UniProt C4LE64, EC 3.5.4.25
  GTP + 4 H2O = 2,5-diamino-6-hydroxy-4-(5-phosphoribosylamino)-pyrimidine + formate + 2 phosphate + 3 H(+) [RHEA:23704]
  Cofactors: Zn(2+)
  Function: Catalyzes the conversion of GTP to 2,5-diamino-6-ribosylamino-4(3H)-pyrimidinone 5'-phosphate (DARP), formate and pyrophosphate.
  Evidence for the pathway: by sequence model

Sub-pathway: riboflavin from 2-hydroxy-3-oxobutyl phosphate and 5-amino-6-(D-ribitylamino)uracil
Step 1 of 2: 6,7-dimethyl-8-ribityllumazine synthase, gene ribH (Tola_2522), UniProt C4LAE1, EC 2.5.1.78
  (2S)-2-hydroxy-3-oxobutyl phosphate + 5-amino-6-(D-ribitylamino)uracil = 6,7-dimethyl-8-(1-D-ribityl)lumazine + phosphate + 2 H2O + H(+) [RHEA:26152]
  Evidence for the pathway: by sequence model
